Reaction: sn-glycerol 3-phosphate + 2,3-Dehydroacyl-CoA = CoA + a 1-acyl-sn-glycero-3-phosphate
Not balanced or not checked.
Compounds:
- sn-glycerol 3-phosphate (MNXM66; chebi:57597), C3H7O6P, charge -2, SMILES O=P([O-])([O-])OC[C@H](O)CO
- 2,3-Dehydroacyl-CoA (MNXM741124; keggC:C00605), C24H37N7O17P3S*, charge 0, SMILES [*]/C=C/C(=O)SCCNC(=O)CCNC(=O)[C@H](O)C(C)(C)COP(=O)(O)OP(=O)(O)OC[C@H]1O[C@@H](N2C=NC3=C2N=CN=C3N)[C@H](O)[C@@H]1OP(=O)(O)O
- CoA (MNXM727276; chebi:57287), C21H32N7O16P3S, charge -4, SMILES CC(C)(COP(=O)([O-])OP(=O)([O-])OC[C@H]1O[C@@H](N2C=NC3=C2N=CN=C3N)[C@H](O)[C@@H]1OP(=O)([O-])[O-])[C@@H](O)C(=O)NCCC(=O)NCCS
- a 1-acyl-sn-glycero-3-phosphate (MNXM728506; chebi:57970), C4H6O7P*, charge -2, SMILES [*]C(=O)OC[C@@H](O)COP(=O)([O-])[O-]

The same reaction in each source database:
- KEGG: 2,3-Dehydroacyl-CoA + sn-Glycerol 3-phosphate <=> CoA + 1-Acyl-sn-glycerol 3-phosphate

Names: 2,3-dehydroacyl-CoA:sn-glycerol-3-phosphate O-acyltransferase; glycerol-3-phosphate 1-O-acyltransferase
EC numbers: 2.3.1.15 (glycerol-3-phosphate 1-O-acyltransferase)
Source identifiers: KEGG R02617
MetaNetX MNXR147722
